Organism: Homo sapiens
Source: scConnect, family

Members (26):
ITGA1, ITGA10, ITGA11, ITGA2, ITGA2B, ITGA3, ITGA4, ITGA5, ITGA6, ITGA7, ITGA8, ITGA9, ITGAD, ITGAE, ITGAL, ITGAM, ITGAV, ITGAX, ITGB1, ITGB2, ITGB3, ITGB4, ITGB5, ITGB6, ITGB7, ITGB8

Category: Integrins